D-Fructose 1,6-bisphosphate = Dihydroxy-acetone phosphate + D-Glyceraldehyde 3-phosphate ( Pentose phosphate cycle )
Source: INOH, through Pathway Commons. Organism: Homo sapiens.
Genes (3): ALDOA, ALDOB, ALDOC
Small molecules (3): D-Fructose 1,6-bisphosphate; D-glyceraldehyde 3-phosphate; dihydroxyacetone phosphate
Pathway Commons derived these pairs by rule from the database's reactions. Any PMIDs belong to those reactions, and may not test the pair. Where INOH names a whole class, such as kinases, every member is listed, tested or not.

Network:
- Each of D-Fructose 1,6-bisphosphate, dihydroxyacetone phosphate, D-glyceraldehyde 3-phosphate is consumed under control of ALDOA, ALDOB, ALDOC.
- D-Fructose 1,6-bisphosphate is used to produce D-glyceraldehyde 3-phosphate, dihydroxyacetone phosphate.
- Each of dihydroxyacetone phosphate, D-glyceraldehyde 3-phosphate is used to produce D-Fructose 1,6-bisphosphate.
- Each of ALDOA, ALDOB, ALDOC controls production of D-Fructose 1,6-bisphosphate, D-glyceraldehyde 3-phosphate, dihydroxyacetone phosphate.
- dihydroxyacetone phosphate reacts with D-glyceraldehyde 3-phosphate.